pomcb (ZFIN:ZDB-GENE-041014-294)
GO-CAM causal activity model. Organism: Danio rerio.

Annotated activities:
- pomcb has hormone activity [sequence similarity: PMID 14667571]
- pomcb acts causally upstream of or within regulation of hematopoietic stem cell differentiation [genetic interaction: PMID 27424782]